Major signaling pathways of cranial suture fusion
Confocal Laser Scanning Microscopic Analysis of Collagen Scaffolding Patterns in Cranial Sutures. Stephen M. Warren, et al. J Craniofac Surg. ;19(1):198-203. PMC2705761, F3

Major signaling pathways of cranial suture fusion. Discoid domain receptors (DDRs) and integrins are 2 groups of proteins that regulate the compositions of collagens in the ECM. It is thought that the binding of collagen to DDRs inhibits collagen fibrillogenesis through the upregulation of matrix metalloproteinases (MMPs). The integrins activate growth-promoting signaling pathways such as the Ras, ERK, and c-FOS cascade, signal through the JNK pathway to regulate the progression through the cell cycle, and inhibit apoptosis. We speculate that these pathways are involved in cranial suture biology.
